Possible Homo sapiens genes, matched automatically to the figure's text: GAS6, SORBS2, ELMO1, EHD2, CRMP1, NNMT, ANGPT4, GFRA4, SYNM, EPN3, LINGO1, PREX1, INPP4B, TRIM72, GFRA2, KLHL13, SH2B2, SLC22A17, DGKD, CHMP4C, SEC14L2, AFAP1L2, MSI1, CNKSR1, PROKR1, PREX2, RBM38
Possible Mus musculus genes, matched automatically to the figure's text: Gas6, Sorbs2, Elmo1, Ehd2, Crmp1, ras, Nnmt, Angpt4, Gfra4, Synm, Epn3, Lingo1, Prex1, Inpp4b, Trim72, Gfra2, Klhl13, Sh2b2, Slc22a17, Dgkd, Chmp4c, Sec14l2, Afap1l2, Msi1, Cnksr1, Prokr1, Prex2, Rbm38

Caption: IPA-generated ‘Cell signalling’ network of DE genes in Pcdh10-rescued PTD25_RS versus Pcdh10-lacking PTD25 cells. The analysis was performed by the Ingenuity Pathway Analysis software (IPA, Qiagen) (see also Table and legends to Fig. and Additional file 24b: Fig. S13). The network graph depicts how a selection of DE genes relates to one another and to some key molecules. The genes are shown in their respective subcellular compartment, with connecting lines indicating direct (solid lines) or indirect (broken lines) relationships. DE genes with a positive z-score (activated) are colored orange, and those with a negative z-score (inhibited) are colored blue. Underneath each of the DE genes is given: baseMean value (mean of normalized counts for all PTD25 and PTD25_RS samples), log2FoldChange (condition PTD25_RS versus PTD25), padj (Benjamin-Hochberg adjusted Wald test p-value). Network shapes used here include rectangles with broken lines for growth factors, trapezia for transporters, vertical ovals for transmembrane receptors, vertical rectangles for G-protein coupled receptors, inverted triangles for kinases, triangles for phosphatases, vertical diamonds for non-kinase enzymes, circles for other molecules
Paper: Innovative mouse models for the tumor suppressor activity of Protocadherin-10 isoforms. Irene Kleinberger, et al. BMC Cancer. 2022;22:451. PMC9040349, F14
Pathway figure: Innovative mouse models for the tumor suppressor activity of Protocadherin-10 isoforms
